MalR2 regulon
Anoxybacillus flavithermus WK1, RegPrecise 3

Biological process: Maltose utilization; Maltodextrin utilization
Effector: Maltose
Regulator family: LacI
Regulator locus tag: Aflv_2186
Regulog: MalR2 - Bacillales
Regulator type: Transcription factor
Regulation mode: repressor
Size: 8 genes in 3 operons
Method: comparative genomics reconstruction; positions are relative to the first gene's start codon

Regulated operons:
Operon amyA
  Site: TTGTGCAAACGGTTTCGCTT at -52 (score 5.2)
  amyA (Aflv_2609): Maltodextrin glucosidase (EC 3.2.1.20)
Operon malE-malF-malG-nplT2-Aflv_2187-malR2
  Site: TTGTGCAATCGTTTTCGCAA at 91 (score 6.2)
  malE (Aflv_2191): Maltose/maltodextrin ABC transporter, substrate-binding protein
  malF (Aflv_2190): Maltose/maltodextrin ABC transporter, permease protein 1
  malG (Aflv_2189): Maltose/maltodextrin ABC transporter, permease protein 2
  nplT2 (Aflv_2188): Neopullulanase (EC 3.2.1.135)
  Aflv_2187: Alpha-glucosidase (EC 3.2.1.20)
  malR2 (Aflv_2186): Maltose utilization transcriptional regulator MalR2, LacI family
Operon nplT
  Site: TTGCGAAAACGATTGCACAA at -228 (score 6.4)
  nplT (Aflv_2192): Neopullulanase (EC 3.2.1.135)
